Organism: Legionella pneumophila (strain Lens)

Member: Phosphate acyltransferase, gene plsX (lpl1343), UniProt Q5WWV6, EC 2.3.1.274
  a fatty acyl-[ACP] + phosphate = an acyl phosphate + holo-[ACP] [RHEA:42292]
  Location: Cytoplasm
  Evidence for the pathway: by sequence model
Member: Glycerol-3-phosphate acyltransferase, gene plsY (lpl2278), UniProt Q5WU90, EC 2.3.1.275
  an acyl phosphate + sn-glycerol 3-phosphate = a 1-acyl-sn-glycero-3-phosphate + phosphate [RHEA:34075]
  Location: Cell inner membrane; Multi-pass membrane protein
  Function: Catalyzes the transfer of an acyl group from acyl-phosphate (acyl-PO(4)) to glycerol-3-phosphate (G3P) to form lysophosphatidic acid (LPA). This enzyme utilizes acyl-phosphate as fatty acyl donor, but not acyl-CoA or acyl-ACP.
  Evidence for the pathway: by sequence model

Pathway: phospholipid metabolism (lipid metabolism) in Legionella pneumophila (strain Lens).
